Complex: GSN-PTK2B complex
Species: Homo sapiens
Database: CORUM
Description: PYK2 activation is required for the formation of actin rings in osteoclasts. Results suggest that PYK2 regulates actin cytoskeletal organization in osteoclasts by interacting with and regulating gelsolin, an actin binding, severing, and capping protein essential for osteoclastic actin cytoskeletal organization (PMID: 12578912).
Synonyms: GSN-PYK2 complex
Functions: protein tyrosine kinase activity; actin cytoskeleton organization; protein tyrosine kinase binding
Drugs: Lorlatinib impacts focal adhesion signaling and shows polypharmacology in ROS1+ lung cancer by targeting ROS1 and PYK2 (PMID: 37848034).
Cell line: HEK293 cells
Purification: coimmunoprecipitation; gst pull down
Reference: PMID 12578912

Subunits (2):
- GSN (gelsolin): Gelsolin
- PTK2B (protein tyrosine kinase 2 beta): Protein-tyrosine kinase 2-beta
